MNXR144110: RXN-91.c

Reaction: UDP + 4-O-(beta-D-glucosyl)-4-(E)-coniferyl aldehyde + H(+) = UDP-alpha-D-glucose + (E)-coniferaldehyde
Mass and charge balanced.
Compounds:
- UDP (MNXM1102128; chebi:58223), C9H11N2O12P2, charge -3, SMILES O=C1C=CN([C@@H]2O[C@H](COP(=O)([O-])OP(=O)([O-])[O-])[C@@H](O)[C@H]2O)C(=O)N1
- 4-O-(beta-D-glucosyl)-4-(E)-coniferyl aldehyde (MNXM16830; chebi:136949), C16H20O8, charge 0, SMILES COC1=C(O[C@@H]2O[C@H](CO)[C@@H](O)[C@H](O)[C@H]2O)C=CC(/C=C/C=O)=C1
- H(+) (MNXM1; mnx:PROTON), H, charge 1, SMILES [H+]
- UDP-alpha-D-glucose (MNXM1364019; chebi:58885), C15H22N2O17P2, charge -2, SMILES O=C1C=CN([C@@H]2O[C@H](COP(=O)([O-])OP(=O)([O-])O[C@H]3O[C@H](CO)[C@@H](O)[C@H](O)[C@H]3O)[C@@H](O)[C@H]2O)C(=O)N1
- (E)-coniferaldehyde (MNXM858; chebi:16547), C10H10O3, charge 0, SMILES COC1=CC(/C=C/C=O)=CC=C1O
EC numbers: 2.4.1; 2.4.1.-

The same reaction in each source database:
- MetaCyc RXN-91: UDP-alpha-D-glucose + coniferaldehyde => H+ + coniferaldehyde glucoside + UDP
- Rhea 57708: (E)-coniferaldehyde + UDP-alpha-D-glucose = 4-O-(beta-D-glucosyl)-4-(E)-coniferyl aldehyde + UDP + H(+)
- ModelSEED rxn25370 (RXN-91.c): Ferulaldehyde + UDP-GLUCOSE = UDP + coniferaldehyde glucoside
- ModelSEED rxn25371 (RXN-91.c.metaexp.CPD-12575): UDP-glucose + Ferulaldehyde = UDP + coniferaldehyde glucoside
